Organism: Homo sapiens

Regulation collected from pathway and interaction resources:
1. ATM (Serine-protein kinase ATM) acts on [this gene product] [SPIKE; PMID 17525332]
2. AR (Androgen receptor) regulates transcription of [this gene product] [HTRIdb; PMID 20610535]
3. FOXP3 (Forkhead box protein P3) regulates transcription of [this gene product] [HTRIdb; PMID 20554955]
4. Binding partners, no direction known: SUMO1 [HINT, HuRI, IntAct; PMID 16524884, 35044719, 25416956, 32296183]; UBE2I [HPRD, SPIKE; PMID 16189514, 16713569]

Intercellular roles and location: intracellular

Target: ARK2N
Identifier: Q96B23
Protein name: Protein ARK2N